ELAC2: innate immunity interactions
Curated in InnateDB. Organism: Homo sapiens.

ELAC2 interacts with FOXH1 (physical association). anti tag coimmunoprecipitation, fibroblast, kidney, PMID 16636667; affinity chromatography technology, PMID 16636667
ELAC2 interacts with SMAD3 (physical association). anti tag coimmunoprecipitation, fibroblast, kidney, PMID 16636667; affinity chromatography technology, PMID 16636667
SMAD2 interacts with ELAC2 (physical association). anti tag coimmunoprecipitation, fibroblast, kidney, PMID 16636667; pull down, fibroblast, kidney, PMID 16636667; affinity chromatography technology, PMID 16636667